GPR65: pathway-derived functional interactions
Reactome functional interaction network. Organism: Homo sapiens.

- GPR65 is acted on by [catalysis, shared input] CYSLTR1, CYSLTR2.
- GPR65 is acted on by [expression control] EP300, MEF2A, MEF2C, NFKB1.
- GPR65 is functionally linked, without direction, to [same complex, shared input] GNA11, GNA14, GNA15, GNAQ, GNB1, GNG2.